Organism: Homo sapiens

Receptors in cell-cell communication lists:
1. ITGA1+ITGB1: listed by CellPhoneDB (via LIANA), ICELLNET (via LIANA), LIANA consensus
2. ITGA10+ITGB1: listed by CellPhoneDB (via LIANA), ICELLNET (via LIANA), LIANA consensus
3. ITGA11+ITGB1: listed by CellPhoneDB (via LIANA), ICELLNET (via LIANA), LIANA consensus
4. ITGA2+ITGB1: listed by CellPhoneDB (via LIANA), ICELLNET (via LIANA), LIANA consensus
5. ITGB1+ITGA1: listed by CellPhoneDB v5, ICELLNET v2; Adhesion by Collagen/Integrin; adhesion-adhesion; ECM interaction: COL; PMID 15147720, 26857815, 16988024, 21421911
6. ITGB1+ITGA10: listed by CellPhoneDB v5, ICELLNET v2; Adhesion by Collagen/Integrin; adhesion-adhesion; ECM interaction: COL; PMID 15147720, 26857815, 16988024, 21421911
7. ITGB1+ITGA11: listed by CellPhoneDB v5, ICELLNET v2; Adhesion by Collagen/Integrin; adhesion-adhesion; ECM interaction: COL; PMID 15147720, 26857815, 16988024, 21421911
8. ITGB1+ITGA2: listed by CellPhoneDB v5, ICELLNET v2; Adhesion by Collagen/Integrin; adhesion-adhesion; ECM interaction: COL; PMID 15147720, 26857815, 16988024, 21421911
9. ITGA1 (Integrin alpha-1): listed by NicheNet v2
10. ITGA10 (Integrin alpha-10): listed by NicheNet v2
11. ITGA11 (Integrin alpha-11): listed by NicheNet v2
12. ITGA2 (Integrin alpha-2): listed by NicheNet v2
13. ITGB1 (Integrin beta-1): listed by NicheNet v2

Ligand: COL27A1
Protein name: Collagen alpha-1(XXVII) chain